str (ZFIN:ZDB-GENE-070117-2407)
GO-CAM causal activity model. Organism: Danio rerio.

Annotated activities:
- ZDB-GENE-070117-2407 acts causally upstream of or within heart contraction [mutant phenotype: PMID 9007249]